Reaction: 1-Nitropropane + O2 <-> Propanal + Nitrite (SABIO-RK)

Neurospora crassa: nitronate monooxygenase (EC 1.13.12.16).
  1-Nitropropane + O2 => Propanal + Nitrite; pH 6.5, 30 °C; Km(1-Nitropropane) 0.0083 M, kcat 1300 s^-1
  O2 + 1-Nitropropane => Nitrite + Propanal; pH 8, 30 °C; Km(1-Nitropropane) 0.02 M, kcat 35 s^-1
Neurospora crassa: nitronate monooxygenase (EC 1.13.12.16), ncd-2 (Q01284). Source: Involvement of a flavosemiquinone in the enzymatic oxidation of nitroalkanes catalyzed by 2-nitropropane dioxygenase (PMID 15582992).
  1-Nitropropane + O2 => Propanal + Nitrite
  O2 + 1-Nitropropane => Nitrite + Propanal
  1-Nitropropane + O2 => Propanal + Nitrite; rate law Michaelis-Menten; recombinant; pH 8, 30 °C; Km(1-Nitropropane) 0.024 ± 0.002 M, kcat 20 ± 1 s^-1, kcat/Km(1-Nitropropane) 830 ± 60 M^-1 s^-1